sesquiterpenoid phytoalexins biosynthesis (MetaCyc pathway)

13 reactions in ModelSEED biochemistry, ordered through shared intermediates.

1. Farnesyldiphosphate => PPi + Vetispiradiene
  trans,trans-farnesyl-diphosphate diphosphate-lyase (cyclizing, vetispiradiene-forming), rxn04379; EC 4.2.3.21
2. NADPH + O2 + H+ + Vetispiradiene => H2O + NADP + Solavetivol
  (-)-vetispiradiene,NADPH:oxygen 2alpha-oxidoreductase, rxn16420; EC 1.14.13.121
3. NADPH + O2 + H+ + Solavetivol => 2 H2O + NADP + Solavetivone
  solavetivol,NADPH:oxygen 2-oxidoreductase, rxn16421; EC 1.14.13.121
4. O2 + Solavetivone + Donor-H2 <=> H2O + Acceptor + 15-hydroxysolavetivone
  RXN-12828.c, rxn23195; EC 1.14.-.-
5. Lubimin => 2 H+ + 2-dehydrolubimin
  RXN-4844.c, rxn24017; dG'0 -11.3 +/- 0.6 kcal/mol (eQuilibrator)
6. 2-dehydrolubimin => 15-hydroxysolavetivone
  RXN-4843.c, rxn24016; dG'0 -8.2 +/- 0.7 kcal/mol (eQuilibrator)
7. O2 + Lubimin + Donor-H2 <=> H2O + Acceptor + 3-hydroxylubimin
  RXN-4845.c, rxn24018; EC 1.14.-.-, 1.14.99.-
8. Rishitin => 3-hydroxylubimin
  RXN-4846.c, rxn24019
9. 3-hydroxy-15-dihydrolubimin => 2 H+ + 3-hydroxylubimin
  RXN-4848.c, rxn24020; dG'0 -6.6 +/- 0.5 kcal/mol (eQuilibrator)
10. Acceptor + 3-hydroxy-15-dihydrolubimin <=> 3-hydroxylubimin + Donor-H2
  unnamed reaction, rxn46702
11. Lubimin + Acceptor <=> 2-dehydrolubimin + Donor-H2
  unnamed reaction, rxn46926
12. O2 + Vetispiradiene + Reduced flavin <=> H2O + H+ + Flavin + Solavetivol
  HPO, rxn42160
13. O2 + Solavetivol + Reduced flavin <=> 2 H2O + H+ + Solavetivone + Flavin
  HPO, rxn42757

Classes: Terpenoid Phytoalexin Biosynthesis; Sesquiterpenoid Biosynthesis; Phytoalexin Biosynthesis; Terpenoid Biosynthesis; Secondary Metabolite Biosynthesis